MNXR194141: reaction in the MetaNetX namespace

Reaction: 1,2-dihexadecanoyl-sn-glycero-3-phosphoethanolamine + sn-glycero-3-phosphoethanolamine = 2 1-hexadecanoyl-sn-glycero-3-phosphoethanolamine
Mass and charge balanced.
Compounds:
- 1,2-dihexadecanoyl-sn-glycero-3-phosphoethanolamine (MNXM32178; chebi:73005), C37H74NO8P, charge 0, SMILES CCCCCCCCCCCCCCCC(=O)OC[C@H](COP(=O)([O-])OCC[NH3+])OC(=O)CCCCCCCCCCCCCCC
- sn-glycero-3-phosphoethanolamine (MNXM734941; chebi:143890), C5H14NO6P, charge 0, SMILES [NH3+]CCOP(=O)([O-])OC[C@H](O)CO
- 1-hexadecanoyl-sn-glycero-3-phosphoethanolamine (MNXM32511; chebi:73004), C21H44NO7P, charge 0, SMILES CCCCCCCCCCCCCCCC(=O)OC[C@@H](O)COP(=O)([O-])OCC[NH3+]

The same reaction in each source database:
- Rhea 63768: 2 1-hexadecanoyl-sn-glycero-3-phosphoethanolamine = 1,2-dihexadecanoyl-sn-glycero-3-phosphoethanolamine + sn-glycero-3-phosphoethanolamine
